EC 2.3.1.332: WS1 (BRENDA)

King, A.; Nam, J.W.; Han, J.; Hilliard, J.; Jaworski, J.G. Cuticular wax biosynthesis in petunia petals cloning and characterization of an alcohol-acyltransferase that synthesizes wax-esters (2007), Planta, 226, 381-394.
Organisms: Petunia hybrida cv. W115
Protein: cultivar Mitchell
Substrates and products: arachidoyl-CoA + n-octanol -> CoA + octyl arachidonate; behenoyl-CoA + n-octanol -> CoA + octyl behenoate; linoleoyl-CoA + n-octanol -> CoA + octyl linoleoate; no activity with methanol, 2-octanol, n-hexadecanol, 1,2-diolein, 1-monoolein, 2-monoolein, glycerol, and 2-phenylethanol; myristoyl-CoA + n-octanol -> CoA + octyl myristate; oleoyl-CoA + n-octanol -> CoA + octyl oleate; palmitoleoyl-CoA + n-octanol -> CoA + octyl palmitoleate; palmitoyl-CoA + (E,E)-farnesol -> CoA + ?; palmitoyl-CoA + anteisoamyl alcohol -> CoA + ?; palmitoyl-CoA + benzyl alcohol -> CoA + phenylmethyl palmitate; palmitoyl-CoA + geraniol -> CoA + ?; palmitoyl-CoA + isoamyl alcohol -> CoA + 3-methyl-1-butyl palmitate; palmitoyl-CoA + isohexanol -> CoA + isohexyl palmitate; palmitoyl-CoA + n-amyl alcohol -> CoA + pentyl palmitate; palmitoyl-CoA + n-butanol -> CoA + butyl palmitate; palmitoyl-CoA + n-decanol -> CoA + decyl palmitate; palmitoyl-CoA + n-dodecanol -> CoA + dodecyl palmitate; palmitoyl-CoA + n-hexanol -> CoA + hexyl palmitate; palmitoyl-CoA + n-octanol -> CoA + octyl palmitate; palmitoyl-CoA + n-octanol -> CoA + octyl-palmitate; palmitoyl-CoA + n-tetradecanol -> CoA + tetradecyl palmitate; stearoyl-CoA + n-octanol -> CoA + octyl stearate
Specific activity: 0.006 µmol/min/mg (using n-butanol as substrate, at pH 7.1 and 32°C); 0.0107 µmol/min/mg (using anteisoamyl alcohol as substrate, at pH 7.1 and 32°C); 0.0267 µmol/min/mg (using benzyl alcohol as substrate, at pH 7.1 and 32°C); 0.033 µmol/min/mg (using (E,E)-farnesol as substrate, at pH 7.1 and 32°C); 0.0348 µmol/min/mg (using n-amyl alcohol as substrate, at pH 7.1 and 32°C); 0.0351 µmol/min/mg (using n-tetradecanol as substrate, at pH 7.1 and 32°C); 0.0451 µmol/min/mg (using n-hexanol as substrate, at pH 7.1 and 32°C); 0.0482 µmol/min/mg (using isoamyl alcohol as substrate, at pH 7.1 and 32°C); 0.0562 µmol/min/mg (using isohexanol as substrate, at pH 7.1 and 32°C); 0.061 µmol/min/mg (using linoleoyl-CoA as substrate, at pH 7.1 and 32°C); 0.118 µmol/min/mg (using palmitoleoyl-CoA as substrate, at pH 7.1 and 32°C); 0.129 µmol/min/mg (using geraniol as substrate, at pH 7.1 and 32°C); 0.238 µmol/min/mg (using myristoyl-CoA as substrate, at pH 7.1 and 32°C); 0.348 µmol/min/mg (using palmitoyl-CoA as substrate, at pH 7.1 and 32°C); 0.405 µmol/min/mg (using n-octanol as substrate, at pH 7.1 and 32°C); 0.45 µmol/min/mg (using oleoyl-CoA as substrate, at pH 7.1 and 32°C); 0.597 µmol/min/mg (using n-decanol as substrate, at pH 7.1 and 32°C); 0.75-1 µmol/min/mg (using stearoyl-CoA as substrate, at pH 7.1 and 32°C); 0.919 µmol/min/mg (using n-dodecanol as substrate, at pH 7.1 and 32°C); 1.035 µmol/min/mg (using behenoyl-CoA as substrate, at pH 7.1 and 32°C); 1.942 µmol/min/mg (using arachidoyl-CoA as substrate, at pH 7.1 and 32°C)
Function: metabolism (the enzyme is responsible for the synthesis of medium-chain alcohol wax esters in the cuticular wax)
Localisation: membrane
Source tissue: flower; petal (highest expression); stigma
Subunits: x * 59300, calculated from amino acid sequence
pH optimum: 7.1
pI: 6.5 (calculated from amino acid sequence)
Cloning: expressed in Saccharomyces cerevisiae strain JCY500
Names used: wax-synthase; WS1